Caption: Metabolic context of the reconstructed Rex regulons in clostridia. The metabolic pathways are color coded as follows: fermentation, blue; Wood-Ljungdahl pathway, orange; (incomplete) TCA cycle, green; NAD biosynthesis, purple; nitrate and sulfate reduction, brown. Numbers in circles indicate the numbers of genomes where the target gene is preceded by a candidate Rex-binding site.
Paper: Redox-Responsive Repressor Rex Modulates Alcohol Production and Oxidative Stress Tolerance in Clostridium acetobutylicum. Lei Zhang, et al. J Bacteriol. 2014 Nov;196(22):3949-3963. PMC4248821, F1
Pathway figure: Metabolic context of the reconstructed Rex regulons in clostridia
